STXBP1: pathway-derived functional interactions
Reactome functional interaction network. Organism: Homo sapiens.

- STXBP1 inhibits (-) [inhibition, same complex, shared input] SNAP25.
- STXBP1 inhibits (-) and is acted on by [activation, inhibition, same complex, shared input] RIMS1, UNC13B.
- STXBP1 inhibits (-) and is acted on by [activation, inhibition] RAB3GAP2.
- STXBP1 inhibits (-) and is acted on by [catalysis, inhibition, same complex, shared input] VAMP2.
- STXBP1 is acted on by [activation] APBA1, CASK, LIN7A, LIN7B, LIN7C.
- STXBP1 is acted on by [catalysis, same complex, same reaction, shared input] STX1A.
- STXBP1 is acted on by [catalysis, same complex, shared input] DNAJC5, GAD1, GAD2, HSPA8, RAB3A, SLC17A7, SLC18A2, SLC18A3, SLC32A1, SYT1.
- STXBP1 is functionally linked, without direction, to [same complex, shared input] CPLX1, NRXN1, NRXN2, NRXN3, PPFIA1, PPFIA2, PPFIA3, PPFIA4, SYT2, TSPOAP1, UNC13D, VAMP1.
- STXBP1 is functionally linked, without direction, to [same complex] APBA3.
- STXBP1 is functionally linked, without direction, to [shared input] INS, SYT5.